1-Butanol (part 3 of 5)
Homo sapiens, Comparative Toxicogenomics Database, MeSH D020001

- [[Gasoline co-treated with 1-Butanol] results in increased abundance of [Particulate Matter co-treated with Polycyclic Aromatic Hydrocarbons]] which results in decreased expression of HMGCS1 mRNA (PMID 29432896)
- [[Gasoline co-treated with 1-Butanol] results in increased abundance of [Particulate Matter co-treated with Polycyclic Aromatic Hydrocarbons]] which results in increased expression of HMOX1 mRNA (PMID 29432896)
- [[Gasoline co-treated with 1-Butanol] results in increased abundance of [Particulate Matter co-treated with Polycyclic Aromatic Hydrocarbons]] which results in decreased expression of HMSD mRNA (PMID 29432896)
- [[Gasoline co-treated with 1-Butanol] results in increased abundance of [Particulate Matter co-treated with Polycyclic Aromatic Hydrocarbons]] which results in decreased expression of HNRNPA1P51 mRNA (PMID 29432896)
- [[Gasoline co-treated with 1-Butanol] results in increased abundance of [Particulate Matter co-treated with Polycyclic Aromatic Hydrocarbons]] which results in decreased expression of HNRNPA3 mRNA (PMID 29432896)
- [[Gasoline co-treated with 1-Butanol] results in increased abundance of [Particulate Matter co-treated with Polycyclic Aromatic Hydrocarbons]] which results in decreased expression of HOXB2 mRNA (PMID 29432896)
- [[Gasoline co-treated with 1-Butanol] results in increased abundance of [Particulate Matter co-treated with Polycyclic Aromatic Hydrocarbons]] which results in decreased expression of HSCB mRNA (PMID 29432896)
- [[Gasoline co-treated with 1-Butanol] results in increased abundance of [Particulate Matter co-treated with Polycyclic Aromatic Hydrocarbons]] which results in decreased expression of HSD17B7 mRNA (PMID 29432896)
- [[Gasoline co-treated with 1-Butanol] results in increased abundance of [Particulate Matter co-treated with Polycyclic Aromatic Hydrocarbons]] which results in increased expression of HSPA6 mRNA (PMID 29432896)
- [[Gasoline co-treated with 1-Butanol] results in increased abundance of [Particulate Matter co-treated with Polycyclic Aromatic Hydrocarbons]] which results in increased expression of HSPB1 mRNA (PMID 29432896)
- 1-Butanol promotes the reaction [Serotonin binds to and results in increased activity of [HTR3A protein binds to HTR3A protein]] (PMID 17360702)
- 1-Butanol promotes the reaction [Serotonin binds to and results in increased activity of [HTR3A protein binds to HTR3B protein]] (PMID 17360702)
- [[Gasoline co-treated with 1-Butanol] results in increased abundance of [Particulate Matter co-treated with Polycyclic Aromatic Hydrocarbons]] which results in increased expression of HYPK mRNA (PMID 29432896)
- [[Gasoline co-treated with 1-Butanol] results in increased abundance of [Particulate Matter co-treated with Polycyclic Aromatic Hydrocarbons]] which results in decreased expression of ICA1 mRNA (PMID 29432896)
- [[Gasoline co-treated with 1-Butanol] results in increased abundance of [Particulate Matter co-treated with Polycyclic Aromatic Hydrocarbons]] which results in decreased expression of ICA1L mRNA (PMID 29432896)
- [[Gasoline co-treated with 1-Butanol] results in increased abundance of [Particulate Matter co-treated with Polycyclic Aromatic Hydrocarbons]] which results in increased expression of ID1 mRNA (PMID 29432896)
- [[Gasoline co-treated with 1-Butanol] results in increased abundance of [Particulate Matter co-treated with Polycyclic Aromatic Hydrocarbons]] which results in increased expression of IDH2 mRNA (PMID 29432896)
- [[Gasoline co-treated with 1-Butanol] results in increased abundance of [Particulate Matter co-treated with Polycyclic Aromatic Hydrocarbons]] which results in increased expression of IER3 mRNA (PMID 29432896)
- [[Gasoline co-treated with 1-Butanol] results in increased abundance of [Particulate Matter co-treated with Polycyclic Aromatic Hydrocarbons]] which results in increased expression of IFFO2 mRNA (PMID 29432896)
- [[Gasoline co-treated with 1-Butanol] results in increased abundance of [Particulate Matter co-treated with Polycyclic Aromatic Hydrocarbons]] which results in decreased expression of IFI6 mRNA (PMID 29432896)
- [[Gasoline co-treated with 1-Butanol] results in increased abundance of [Particulate Matter co-treated with Polycyclic Aromatic Hydrocarbons]] which results in decreased expression of IFIT1 mRNA (PMID 29432896)
- [[Gasoline co-treated with 1-Butanol] results in increased abundance of [Particulate Matter co-treated with Polycyclic Aromatic Hydrocarbons]] which results in increased expression of IGF1R mRNA (PMID 29432896)
- 1-Butanol inhibits the reaction [8-Bromo Cyclic Adenosine Monophosphate results in increased expression of IGFBP1 mRNA] (PMID 17065600)
- [[Gasoline co-treated with 1-Butanol] results in increased abundance of [Particulate Matter co-treated with Polycyclic Aromatic Hydrocarbons]] which results in increased expression of IGFBP7 mRNA (PMID 29432896)
- [[Gasoline co-treated with 1-Butanol] results in increased abundance of [Particulate Matter co-treated with Polycyclic Aromatic Hydrocarbons]] which results in decreased expression of IKBIP mRNA (PMID 29432896)
- [[Gasoline co-treated with 1-Butanol] results in increased abundance of [Particulate Matter co-treated with Polycyclic Aromatic Hydrocarbons]] which results in decreased expression of IL10 mRNA (PMID 29432896)
- [[Gasoline co-treated with 1-Butanol] results in increased abundance of [Particulate Matter co-treated with Polycyclic Aromatic Hydrocarbons]] which results in increased expression of IL1A mRNA (PMID 29432896)
- 1-Butanol inhibits the reaction [IL1B protein results in increased abundance of Dinoprostone] (PMID 11854442)
- 1-Butanol inhibits the reaction [IL1B protein results in increased expression of PTGS2 protein] (PMID 11854442)
- [[Gasoline co-treated with 1-Butanol] results in increased abundance of [Particulate Matter co-treated with Polycyclic Aromatic Hydrocarbons]] which results in increased expression of IL1B mRNA (PMID 29432896)
- 1-Butanol inhibits the reaction [[4-O-methyl-12-O-tetradecanoylphorbol 13-acetate co-treated with Ionomycin] results in increased expression of IL2 protein] (PMID 18423386)
- [[Gasoline co-treated with 1-Butanol] results in increased abundance of [Particulate Matter co-treated with Polycyclic Aromatic Hydrocarbons]] which results in increased expression of IL24 mRNA (PMID 29432896)
- [[Gasoline co-treated with 1-Butanol] results in increased abundance of [Particulate Matter co-treated with Polycyclic Aromatic Hydrocarbons]] which results in increased expression of IMPA2 mRNA (PMID 29432896)
- [[Gasoline co-treated with 1-Butanol] results in increased abundance of [Particulate Matter co-treated with Polycyclic Aromatic Hydrocarbons]] which results in decreased expression of INSIG1 mRNA (PMID 29432896)
- [[Gasoline co-treated with 1-Butanol] results in increased abundance of [Particulate Matter co-treated with Polycyclic Aromatic Hydrocarbons]] which results in increased expression of IRF2BP2 mRNA (PMID 29432896)
- [[Gasoline co-treated with 1-Butanol] results in increased abundance of [Particulate Matter co-treated with Polycyclic Aromatic Hydrocarbons]] which results in increased expression of IRF3 mRNA (PMID 29432896)
- [[Gasoline co-treated with 1-Butanol] results in increased abundance of [Particulate Matter co-treated with Polycyclic Aromatic Hydrocarbons]] which results in increased expression of IRF6 mRNA (PMID 29432896)
- [[Gasoline co-treated with 1-Butanol] results in increased abundance of [Particulate Matter co-treated with Polycyclic Aromatic Hydrocarbons]] which results in decreased expression of IRX3 mRNA (PMID 29432896)
- [[Gasoline co-treated with 1-Butanol] results in increased abundance of [Particulate Matter co-treated with Polycyclic Aromatic Hydrocarbons]] which results in decreased expression of ITGAE mRNA (PMID 29432896)
- [[Gasoline co-treated with 1-Butanol] results in increased abundance of [Particulate Matter co-treated with Polycyclic Aromatic Hydrocarbons]] which results in increased expression of ITGB4 mRNA (PMID 29432896)
- [[Gasoline co-treated with 1-Butanol] results in increased abundance of [Particulate Matter co-treated with Polycyclic Aromatic Hydrocarbons]] which results in increased expression of JAG2 mRNA (PMID 29432896)
- [[Gasoline co-treated with 1-Butanol] results in increased abundance of [Particulate Matter co-treated with Polycyclic Aromatic Hydrocarbons]] which results in increased expression of JARID2 mRNA (PMID 29432896)
- [[Gasoline co-treated with 1-Butanol] results in increased abundance of [Particulate Matter co-treated with Polycyclic Aromatic Hydrocarbons]] which results in increased expression of JUP mRNA (PMID 29432896)
- [[Gasoline co-treated with 1-Butanol] results in increased abundance of [Particulate Matter co-treated with Polycyclic Aromatic Hydrocarbons]] which results in decreased expression of KCNJ2 mRNA (PMID 29432896)
- [[Gasoline co-treated with 1-Butanol] results in increased abundance of [Particulate Matter co-treated with Polycyclic Aromatic Hydrocarbons]] which results in decreased expression of KLF9 mRNA (PMID 29432896)
- [[Gasoline co-treated with 1-Butanol] results in increased abundance of [Particulate Matter co-treated with Polycyclic Aromatic Hydrocarbons]] which results in increased expression of KLHL21 mRNA (PMID 29432896)
- [[Gasoline co-treated with 1-Butanol] results in increased abundance of [Particulate Matter co-treated with Polycyclic Aromatic Hydrocarbons]] which results in increased expression of KRT16 mRNA (PMID 29432896)
- [[Gasoline co-treated with 1-Butanol] results in increased abundance of [Particulate Matter co-treated with Polycyclic Aromatic Hydrocarbons]] which results in increased expression of KRT17P3 mRNA (PMID 29432896)
- [[Gasoline co-treated with 1-Butanol] results in increased abundance of [Particulate Matter co-treated with Polycyclic Aromatic Hydrocarbons]] which results in increased expression of KRT19 mRNA (PMID 29432896)
- [[Gasoline co-treated with 1-Butanol] results in increased abundance of [Particulate Matter co-treated with Polycyclic Aromatic Hydrocarbons]] which results in increased expression of KRT23 mRNA (PMID 29432896)
- [[Gasoline co-treated with 1-Butanol] results in increased abundance of [Particulate Matter co-treated with Polycyclic Aromatic Hydrocarbons]] which results in increased expression of KRT5 mRNA (PMID 29432896)
- [[Gasoline co-treated with 1-Butanol] results in increased abundance of [Particulate Matter co-treated with Polycyclic Aromatic Hydrocarbons]] which results in increased expression of KRT6B mRNA (PMID 29432896)
- [[Gasoline co-treated with 1-Butanol] results in increased abundance of [Particulate Matter co-treated with Polycyclic Aromatic Hydrocarbons]] which results in increased expression of KRT6C mRNA (PMID 29432896)
- [[Gasoline co-treated with 1-Butanol] results in increased abundance of [Particulate Matter co-treated with Polycyclic Aromatic Hydrocarbons]] which results in decreased expression of KRTCAP2 mRNA (PMID 29432896)
- [[Gasoline co-treated with 1-Butanol] results in increased abundance of [Particulate Matter co-treated with Polycyclic Aromatic Hydrocarbons]] which results in increased expression of LAD1 mRNA (PMID 29432896)
- [[Gasoline co-treated with 1-Butanol] results in increased abundance of [Particulate Matter co-treated with Polycyclic Aromatic Hydrocarbons]] which results in increased expression of LAMA3 mRNA (PMID 29432896)
- [[Gasoline co-treated with 1-Butanol] results in increased abundance of [Particulate Matter co-treated with Polycyclic Aromatic Hydrocarbons]] which results in increased expression of LAMB3 mRNA (PMID 29432896)
- [[Gasoline co-treated with 1-Butanol] results in increased abundance of [Particulate Matter co-treated with Polycyclic Aromatic Hydrocarbons]] which results in increased expression of LAMC2 mRNA (PMID 29432896)
- [[Gasoline co-treated with 1-Butanol] results in increased abundance of [Particulate Matter co-treated with Polycyclic Aromatic Hydrocarbons]] which results in decreased expression of LBH mRNA (PMID 29432896)
- [[Gasoline co-treated with 1-Butanol] results in increased abundance of [Particulate Matter co-treated with Polycyclic Aromatic Hydrocarbons]] which results in decreased expression of LDLR mRNA (PMID 29432896)
- [[Gasoline co-treated with 1-Butanol] results in increased abundance of [Particulate Matter co-treated with Polycyclic Aromatic Hydrocarbons]] which results in increased expression of LGALS3BP mRNA (PMID 29432896)
- [[Gasoline co-treated with 1-Butanol] results in increased abundance of [Particulate Matter co-treated with Polycyclic Aromatic Hydrocarbons]] which results in increased expression of LIF mRNA (PMID 29432896)
- [[Gasoline co-treated with 1-Butanol] results in increased abundance of [Particulate Matter co-treated with Polycyclic Aromatic Hydrocarbons]] which results in increased expression of LIMA1 mRNA (PMID 29432896)
- [[Gasoline co-treated with 1-Butanol] results in increased abundance of [Particulate Matter co-treated with Polycyclic Aromatic Hydrocarbons]] which results in decreased expression of LINC00957 mRNA (PMID 29432896)
- [[Gasoline co-treated with 1-Butanol] results in increased abundance of [Particulate Matter co-treated with Polycyclic Aromatic Hydrocarbons]] which results in decreased expression of LINC01205 mRNA (PMID 29432896)
- [[Gasoline co-treated with 1-Butanol] results in increased abundance of [Particulate Matter co-treated with Polycyclic Aromatic Hydrocarbons]] which results in increased expression of LITAF mRNA (PMID 29432896)
- [[Gasoline co-treated with 1-Butanol] results in increased abundance of [Particulate Matter co-treated with Polycyclic Aromatic Hydrocarbons]] which results in decreased expression of LIX1L mRNA (PMID 29432896)
- [[Gasoline co-treated with 1-Butanol] results in increased abundance of [Particulate Matter co-treated with Polycyclic Aromatic Hydrocarbons]] which results in increased expression of LMF2 mRNA (PMID 29432896)
- [[Gasoline co-treated with 1-Butanol] results in increased abundance of [Particulate Matter co-treated with Polycyclic Aromatic Hydrocarbons]] which results in increased expression of LONP1 mRNA (PMID 29432896)
- [[Gasoline co-treated with 1-Butanol] results in increased abundance of [Particulate Matter co-treated with Polycyclic Aromatic Hydrocarbons]] which results in decreased expression of LPAR1 mRNA (PMID 29432896)
- [[Gasoline co-treated with 1-Butanol] results in increased abundance of [Particulate Matter co-treated with Polycyclic Aromatic Hydrocarbons]] which results in decreased expression of LPIN1 mRNA (PMID 29432896)
- [[Gasoline co-treated with 1-Butanol] results in increased abundance of [Particulate Matter co-treated with Polycyclic Aromatic Hydrocarbons]] which results in increased expression of LRAP mRNA (PMID 29432896)
- [[Gasoline co-treated with 1-Butanol] results in increased abundance of [Particulate Matter co-treated with Polycyclic Aromatic Hydrocarbons]] which results in increased expression of LRATD2 mRNA (PMID 29432896)
- [[Gasoline co-treated with 1-Butanol] results in increased abundance of [Particulate Matter co-treated with Polycyclic Aromatic Hydrocarbons]] which results in decreased expression of LRRC20 mRNA (PMID 29432896)
- [[Gasoline co-treated with 1-Butanol] results in increased abundance of [Particulate Matter co-treated with Polycyclic Aromatic Hydrocarbons]] which results in decreased expression of LRRC37BP1 mRNA (PMID 29432896)
- [[Gasoline co-treated with 1-Butanol] results in increased abundance of [Particulate Matter co-treated with Polycyclic Aromatic Hydrocarbons]] which results in decreased expression of LSM1 mRNA (PMID 29432896)
- [[Gasoline co-treated with 1-Butanol] results in increased abundance of [Particulate Matter co-treated with Polycyclic Aromatic Hydrocarbons]] which results in increased expression of LTBR mRNA (PMID 29432896)
- [[Gasoline co-treated with 1-Butanol] results in increased abundance of [Particulate Matter co-treated with Polycyclic Aromatic Hydrocarbons]] which results in increased expression of LYN mRNA (PMID 29432896)
- [[Gasoline co-treated with 1-Butanol] results in increased abundance of [Particulate Matter co-treated with Polycyclic Aromatic Hydrocarbons]] which results in increased expression of MAFG mRNA (PMID 29432896)
- 1-Butanol inhibits the reaction [[4-O-methyl-12-O-tetradecanoylphorbol 13-acetate co-treated with Ionomycin] results in increased phosphorylation of and results in increased activity of MAPK1 protein] (PMID 18423386)
- 1-Butanol inhibits the reaction [PDGFB protein results in increased phosphorylation of MAPK1 protein] (PMID 15919668)
- 1-Butanol inhibits the reaction [VEGFA protein results in increased phosphorylation of and results in increased activity of MAPK1 protein] (PMID 14704231)
- [[Gasoline co-treated with 1-Butanol] results in increased abundance of [Particulate Matter co-treated with Polycyclic Aromatic Hydrocarbons]] which results in increased expression of MAPK13 mRNA (PMID 29432896)
- 1-Butanol inhibits the reaction [PDGFB protein results in increased phosphorylation of MAPK3 protein] (PMID 15919668)
- 1-Butanol inhibits the reaction [VEGFA protein results in increased phosphorylation of and results in increased activity of MAPK3 protein] (PMID 14704231)
- [[Gasoline co-treated with 1-Butanol] results in increased abundance of [Particulate Matter co-treated with Polycyclic Aromatic Hydrocarbons]] which results in increased expression of MAPK3 mRNA (PMID 29432896)
- [[Gasoline co-treated with 1-Butanol] results in increased abundance of [Particulate Matter co-treated with Polycyclic Aromatic Hydrocarbons]] which results in increased expression of MAPKAPK2 mRNA (PMID 29432896)
- [[Gasoline co-treated with 1-Butanol] results in increased abundance of [Particulate Matter co-treated with Polycyclic Aromatic Hydrocarbons]] which results in increased expression of MARS1 mRNA (PMID 29432896)
- [[Gasoline co-treated with 1-Butanol] results in increased abundance of [Particulate Matter co-treated with Polycyclic Aromatic Hydrocarbons]] which results in increased expression of MCM5 mRNA (PMID 29432896)
- [[Gasoline co-treated with 1-Butanol] results in increased abundance of [Particulate Matter co-treated with Polycyclic Aromatic Hydrocarbons]] which results in decreased expression of MCM6 mRNA (PMID 29432896)
- [[Gasoline co-treated with 1-Butanol] results in increased abundance of [Particulate Matter co-treated with Polycyclic Aromatic Hydrocarbons]] which results in decreased expression of MCM8 mRNA (PMID 29432896)
- [[Gasoline co-treated with 1-Butanol] results in increased abundance of [Particulate Matter co-treated with Polycyclic Aromatic Hydrocarbons]] which results in increased expression of MDK mRNA (PMID 29432896)
- [[Gasoline co-treated with 1-Butanol] results in increased abundance of [Particulate Matter co-treated with Polycyclic Aromatic Hydrocarbons]] which results in decreased expression of MED20 mRNA (PMID 29432896)
- [[Gasoline co-treated with 1-Butanol] results in increased abundance of [Particulate Matter co-treated with Polycyclic Aromatic Hydrocarbons]] which results in increased expression of MED24 mRNA (PMID 29432896)
- [[Gasoline co-treated with 1-Butanol] results in increased abundance of [Particulate Matter co-treated with Polycyclic Aromatic Hydrocarbons]] which results in decreased expression of MGARP mRNA (PMID 29432896)
- [[Gasoline co-treated with 1-Butanol] results in increased abundance of [Particulate Matter co-treated with Polycyclic Aromatic Hydrocarbons]] which results in decreased expression of MGAT2 mRNA (PMID 29432896)
- [[Gasoline co-treated with 1-Butanol] results in increased abundance of [Particulate Matter co-treated with Polycyclic Aromatic Hydrocarbons]] which results in increased expression of MGAT4B mRNA (PMID 29432896)
- [[Gasoline co-treated with 1-Butanol] results in increased abundance of [Particulate Matter co-treated with Polycyclic Aromatic Hydrocarbons]] which results in increased expression of MIB2 mRNA (PMID 29432896)
- [[Gasoline co-treated with 1-Butanol] results in increased abundance of [Particulate Matter co-treated with Polycyclic Aromatic Hydrocarbons]] which results in decreased expression of MID1 mRNA (PMID 29432896)
- [[Gasoline co-treated with 1-Butanol] results in increased abundance of [Particulate Matter co-treated with Polycyclic Aromatic Hydrocarbons]] which results in decreased expression of MKKS mRNA (PMID 29432896)
- [[Gasoline co-treated with 1-Butanol] results in increased abundance of [Particulate Matter co-treated with Polycyclic Aromatic Hydrocarbons]] which results in increased expression of MLF2 mRNA (PMID 29432896)
- [[Gasoline co-treated with 1-Butanol] results in increased abundance of [Particulate Matter co-treated with Polycyclic Aromatic Hydrocarbons]] which results in decreased expression of MLKL mRNA (PMID 29432896)
- [[Gasoline co-treated with 1-Butanol] results in increased abundance of [Particulate Matter co-treated with Polycyclic Aromatic Hydrocarbons]] which results in increased expression of MOCOS mRNA (PMID 29432896)
- [[Gasoline co-treated with 1-Butanol] results in increased abundance of [Particulate Matter co-treated with Polycyclic Aromatic Hydrocarbons]] which results in increased expression of MPZL2 mRNA (PMID 29432896)
- [[Gasoline co-treated with 1-Butanol] results in increased abundance of [Particulate Matter co-treated with Polycyclic Aromatic Hydrocarbons]] which results in decreased expression of MRPL32 mRNA (PMID 29432896)
- [[Gasoline co-treated with 1-Butanol] results in increased abundance of [Particulate Matter co-treated with Polycyclic Aromatic Hydrocarbons]] which results in increased expression of MRPL4 mRNA (PMID 29432896)
- [[Gasoline co-treated with 1-Butanol] results in increased abundance of [Particulate Matter co-treated with Polycyclic Aromatic Hydrocarbons]] which results in decreased expression of MRPS17 mRNA (PMID 29432896)
- [[Gasoline co-treated with 1-Butanol] results in increased abundance of [Particulate Matter co-treated with Polycyclic Aromatic Hydrocarbons]] which results in decreased expression of MRPS31 mRNA (PMID 29432896)
- [[Gasoline co-treated with 1-Butanol] results in increased abundance of [Particulate Matter co-treated with Polycyclic Aromatic Hydrocarbons]] which results in decreased expression of MSH3 mRNA (PMID 29432896)
- [[Gasoline co-treated with 1-Butanol] results in increased abundance of [Particulate Matter co-treated with Polycyclic Aromatic Hydrocarbons]] which results in increased expression of MSN mRNA (PMID 29432896)
- [[Gasoline co-treated with 1-Butanol] results in increased abundance of [Particulate Matter co-treated with Polycyclic Aromatic Hydrocarbons]] which results in increased expression of MT1F mRNA (PMID 29432896)
- [[Gasoline co-treated with 1-Butanol] results in increased abundance of [Particulate Matter co-treated with Polycyclic Aromatic Hydrocarbons]] which results in increased expression of MT1H mRNA (PMID 29432896)
- [[Gasoline co-treated with 1-Butanol] results in increased abundance of [Particulate Matter co-treated with Polycyclic Aromatic Hydrocarbons]] which results in increased expression of MT1IP mRNA (PMID 29432896)
- [[Gasoline co-treated with 1-Butanol] results in increased abundance of [Particulate Matter co-treated with Polycyclic Aromatic Hydrocarbons]] which results in increased expression of MT1M mRNA (PMID 29432896)
- [[Gasoline co-treated with 1-Butanol] results in increased abundance of [Particulate Matter co-treated with Polycyclic Aromatic Hydrocarbons]] which results in increased expression of MTHFD1L mRNA (PMID 29432896)
- [[Gasoline co-treated with 1-Butanol] results in increased abundance of [Particulate Matter co-treated with Polycyclic Aromatic Hydrocarbons]] which results in increased expression of MTHFD2 mRNA (PMID 29432896)
- [[Gasoline co-treated with 1-Butanol] results in increased abundance of [Particulate Matter co-treated with Polycyclic Aromatic Hydrocarbons]] which results in increased expression of MTND5P10 mRNA (PMID 29432896)
- [[Gasoline co-treated with 1-Butanol] results in increased abundance of [Particulate Matter co-treated with Polycyclic Aromatic Hydrocarbons]] which results in decreased expression of MUTYH mRNA (PMID 29432896)
- [[Gasoline co-treated with 1-Butanol] results in increased abundance of [Particulate Matter co-treated with Polycyclic Aromatic Hydrocarbons]] which results in increased expression of MVP mRNA (PMID 29432896)
- [[Gasoline co-treated with 1-Butanol] results in increased abundance of [Particulate Matter co-treated with Polycyclic Aromatic Hydrocarbons]] which results in decreased expression of MXD4 mRNA (PMID 29432896)
- [[Gasoline co-treated with 1-Butanol] results in increased abundance of [Particulate Matter co-treated with Polycyclic Aromatic Hydrocarbons]] which results in increased expression of MYH9 mRNA (PMID 29432896)
- [[Gasoline co-treated with 1-Butanol] results in increased abundance of [Particulate Matter co-treated with Polycyclic Aromatic Hydrocarbons]] which results in increased expression of MYL9 mRNA (PMID 29432896)
- [[Gasoline co-treated with 1-Butanol] results in increased abundance of [Particulate Matter co-treated with Polycyclic Aromatic Hydrocarbons]] which results in increased expression of MYOF mRNA (PMID 29432896)
- [[Gasoline co-treated with 1-Butanol] results in increased abundance of [Particulate Matter co-treated with Polycyclic Aromatic Hydrocarbons]] which affects the expression of MZF1 mRNA (PMID 29432896)
- [[Gasoline co-treated with 1-Butanol] results in increased abundance of [Particulate Matter co-treated with Polycyclic Aromatic Hydrocarbons]] which results in increased expression of NALT1 mRNA (PMID 29432896)
- [[Gasoline co-treated with 1-Butanol] results in increased abundance of [Particulate Matter co-treated with Polycyclic Aromatic Hydrocarbons]] which results in decreased expression of NCKIPSD mRNA (PMID 29432896)
- [[Gasoline co-treated with 1-Butanol] results in increased abundance of [Particulate Matter co-treated with Polycyclic Aromatic Hydrocarbons]] which results in increased expression of NCSTN mRNA (PMID 29432896)
- [[Gasoline co-treated with 1-Butanol] results in increased abundance of [Particulate Matter co-treated with Polycyclic Aromatic Hydrocarbons]] which results in increased expression of NDRG1 mRNA (PMID 29432896)
- [[Gasoline co-treated with 1-Butanol] results in increased abundance of [Particulate Matter co-treated with Polycyclic Aromatic Hydrocarbons]] which results in increased expression of NDUFA11 mRNA (PMID 29432896)
- [[Gasoline co-treated with 1-Butanol] results in increased abundance of [Particulate Matter co-treated with Polycyclic Aromatic Hydrocarbons]] which results in increased expression of NDUFA3 mRNA (PMID 29432896)
- [[Gasoline co-treated with 1-Butanol] results in increased abundance of [Particulate Matter co-treated with Polycyclic Aromatic Hydrocarbons]] which results in decreased expression of NDUFB5 mRNA (PMID 29432896)
- [[Gasoline co-treated with 1-Butanol] results in increased abundance of [Particulate Matter co-treated with Polycyclic Aromatic Hydrocarbons]] which results in increased expression of NECTIN2 mRNA (PMID 29432896)
- [[Gasoline co-treated with 1-Butanol] results in increased abundance of [Particulate Matter co-treated with Polycyclic Aromatic Hydrocarbons]] which results in increased expression of NEDD4L mRNA (PMID 29432896)
- [[Gasoline co-treated with 1-Butanol] results in increased abundance of [Particulate Matter co-treated with Polycyclic Aromatic Hydrocarbons]] which results in increased expression of NKIRAS2 mRNA (PMID 29432896)
- [[Gasoline co-treated with 1-Butanol] results in increased abundance of [Particulate Matter co-treated with Polycyclic Aromatic Hydrocarbons]] which results in decreased expression of NME1 mRNA (PMID 29432896)
- [[Gasoline co-treated with 1-Butanol] results in increased abundance of [Particulate Matter co-treated with Polycyclic Aromatic Hydrocarbons]] which results in increased expression of NPEPL1 mRNA (PMID 29432896)
- [[Gasoline co-treated with 1-Butanol] results in increased abundance of [Particulate Matter co-treated with Polycyclic Aromatic Hydrocarbons]] which results in increased expression of NPIPA1 mRNA (PMID 29432896)
- [[Gasoline co-treated with 1-Butanol] results in increased abundance of [Particulate Matter co-treated with Polycyclic Aromatic Hydrocarbons]] which results in increased expression of NPIPB11 mRNA (PMID 29432896)
- [[Gasoline co-treated with 1-Butanol] results in increased abundance of [Particulate Matter co-treated with Polycyclic Aromatic Hydrocarbons]] which results in increased expression of NPIPB2 mRNA (PMID 29432896)
- [[Gasoline co-treated with 1-Butanol] results in increased abundance of [Particulate Matter co-treated with Polycyclic Aromatic Hydrocarbons]] which results in increased expression of NPLOC4 mRNA (PMID 29432896)
- [[Gasoline co-treated with 1-Butanol] results in increased abundance of [Particulate Matter co-treated with Polycyclic Aromatic Hydrocarbons]] which results in decreased expression of NPM1P35 mRNA (PMID 29432896)
- [[Gasoline co-treated with 1-Butanol] results in increased abundance of [Particulate Matter co-treated with Polycyclic Aromatic Hydrocarbons]] which results in increased expression of NPTX1 mRNA (PMID 29432896)
- [[Gasoline co-treated with 1-Butanol] results in increased abundance of [Particulate Matter co-treated with Polycyclic Aromatic Hydrocarbons]] which results in increased expression of NQO1 mRNA (PMID 29432896)
